REV1: pathway-derived functional interactions
Reactome functional interaction network. Organism: Homo sapiens.

REV1 acts on [catalysis, same complex, shared input] ISG15.
REV1 acts on [catalysis, shared input] UBA7.
REV1 is functionally linked, without direction, to [same complex, shared input] MAD2L2, PCNA, POLI, POLK, REV3L, RFC1, RFC2, RFC3, RFC4, RFC5, RPA1, RPA2, RPA3, RPS27A, TRIM25, UBA52, UBB, UBC, UBE2L6, USP10.